ZAP70: innate immunity interactions
Curated in InnateDB. Organism: Homo sapiens.

APP interacts with ZAP70 (physical association). protein array, PMID 21832049
GNA11 physically interacts with ZAP70 (physical interaction). coimmunoprecipitation, T cell, T-lymphocyte cell line, PMID 17998387
PIK3CG physically interacts with ZAP70 (physical interaction). coimmunoprecipitation, T cell, T-lymphocyte cell line, PMID 17998387
PTPN6 interacts with ZAP70 (physical association). anti bait coimmunoprecipitation, mononuclear cell, acute myeloid leukemia cell, PMID 12763134
Phosphorylation of MUC1 by ZAP70 (phosphorylation; ZAP70 as enzyme, MUC1 as enzyme target). in-gel kinase assay, PMID 14766232; coimmunoprecipitation, kidney cell line, PMID 14766232
ZAP70 interacts with CD247 (physical association). coimmunoprecipitation, T cell, T-lymphocyte cell line, PMID 7522230; coimmunoprecipitation, PMID 15696170
ZAP70 interacts with CD33 (physical association). anti bait coimmunoprecipitation, mononuclear cell, acute myeloid leukemia cell, PMID 12763134
ZAP70 physically interacts with CD3G (physical interaction). coimmunoprecipitation, natural killer cell, peripheral blood mononuclear cell, PMID 11493682
ZAP70 physically interacts with CXCR4 (physical interaction). coimmunoprecipitation, T cell, T-lymphocyte cell line, PMID 17998387
ZAP70 physically interacts with LCK (physical interaction). coimmunoprecipitation, T cell, T-lymphocyte cell line, PMID 17998387
ZAP70 physically interacts with MUC1 (physical interaction). coimmunoprecipitation, T cell, T-lymphocyte cell line, PMID 14766232